An enzyme

[Reaction]
* 7,9,7',9'-tetracis-lycopene = all-trans-lycopene

[Reactions in KEGG]
* 7,9,7',9'-tetracis-Lycopene <=> Lycopene (R07512)

[Substrates]
* 7,9,7',9'-tetracis-lycopene

[Products]
* all-trans-lycopene

[Pathways]
* Carotenoid biosynthesis (map00906)
* Metabolic pathways (map01100)
* Biosynthesis of secondary metabolites (map01110)

This enzyme is prolycopene isomerase.
EC 5.2.1.13
Class: Isomerases > cis-trans-Isomerases > cis-trans Isomerases (only sub-subclass identified to date)
Systematic name: 7,9,7',9'-tetracis-lycopene cis-trans-isomerase
Also called: CRTISO; carotene cis-trans isomerase; ZEBRA2 (gene name); carotene isomerase; carotenoid isomerase

[Comment]
* Requires FADH2 [1]. The enzyme is involved in carotenoid biosynthesis.

[Orthologs]
* prolycopene isomerase (crtISO, crtH, K09835): Arabidopsis CRTISO

[History]
* EC 5.2.1.13 created 2011

[References]
* Yu Q et al. Plant carotene cis-trans isomerase CRTISO: a new member of the FAD(RED)-dependent flavoproteins catalyzing non-redox reactions. J Biol Chem 286:8666-76 (2011) PMID:21209101
* Li Q et al. Cloning and functional characterization of the maize carotenoid isomerase and beta-carotene hydroxylase genes and their regulation during endosperm maturation. Transgenic Res 19:1053-68 (2010) PMID:20221689
* Isaacson T et al. Cloning of tangerine from tomato reveals a carotenoid isomerase essential for the production of beta-carotene and xanthophylls in plants. Plant Cell 14:333-42 (2002) PMID:11884678
* Chai C et al. ZEBRA2, encoding a carotenoid isomerase, is involved in photoprotection in rice. Plant Mol Biol 75:211-21 (2011) PMID:21161331
